Reaction: nitrite + 4-methyl-3-nitrocatechol + H(+) + NAD(+) = NADH + 2,4-dinitrotoluene + O2
Mass and charge balanced.
Compounds:
- nitrite (MNXM107; chebi:16301), NO2, charge -1, SMILES O=N[O-]
- 4-methyl-3-nitrocatechol (MNXM164309; chebi:142288), C7H6NO4, charge -1, SMILES CC1=C([N+](=O)[O-])C([O-])=C(O)C=C1
- H(+) (MNXM1; mnx:PROTON), H, charge 1, SMILES [H+]
- NAD(+) (MNXM8; chebi:57540), C21H26N7O14P2, charge -1, SMILES NC(=O)C1=CC=C[N+]([C@@H]2O[C@H](COP(=O)([O-])OP(=O)([O-])OC[C@H]3O[C@@H](N4C=NC5=C4N=CN=C5N)[C@H](O)[C@@H]3O)[C@@H](O)[C@H]2O)=C1
- NADH (MNXM10; chebi:57945), C21H27N7O14P2, charge -2, SMILES NC(=O)C1=CN([C@@H]2O[C@H](COP(=O)([O-])OP(=O)([O-])OC[C@H]3O[C@@H](N4C=NC5=C4N=CN=C5N)[C@H](O)[C@@H]3O)[C@@H](O)[C@H]2O)C=CC1
- 2,4-dinitrotoluene (MNXM5441; chebi:920), C7H6N2O4, charge 0, SMILES CC1=CC=C([N+](=O)[O-])C=C1[N+](=O)[O-]
- O2 (MNXM735438; chebi:15379), O2, charge 0, SMILES O=O

The same reaction in each source database:
- MetaCyc: 2,4-dinitrotoluene + dioxygen + NADH => 4-methyl-3-nitrocatechol + NAD+ + nitrite
- ModelSEED: NADH + O2 + H+ + 2,4-DNT = NAD + Nitrite + 4-methyl-3-nitrocatechol

Names: 2,4-dinitrotoluene dioxygenase
EC numbers: 1.14.12.24 (2,4-dinitrotoluene dioxygenase)
Source identifiers: MetaCyc RXN-16797, ModelSEED rxn46246
MetaNetX MNXR120385
